6-(methylamino)pyrido(3,4-d)pyrimidine
Mus musculus, Comparative Toxicogenomics Database, MeSH C107875

Effects on cell and tissue processes:
- 6-(methylamino)pyrido(3,4-d)pyrimidine inhibits the reaction [HBEGF protein results in increased cell population proliferation], in Cerebral Cortex, Cells, Cultured (PMID 15952178)
- [6-(methylamino)pyrido(3,4-d)pyrimidine results in decreased activity of EGFR protein] inhibits the reaction [HBEGF protein results in increased cell population proliferation], in Cerebral Cortex, Cells, Cultured (PMID 15952178)
